RPL35P1 (Homo sapiens): relations recorded in Comparative Toxicogenomics Database

RPL35P1 is affected by chloropicrin [PMID 26352163]; methylparaben [PMID 31745603].